AMP biosynthesis via salvage pathway in Shewanella woodyi (strain ATCC 51908 / MS32)

Class: Purine metabolism

Sub-pathway: AMP from ADP
Step 1 of 1: Adenylate kinase, gene adk (Swoo_1798), UniProt B1KNK5, EC 2.7.4.3
  AMP + ATP = 2 ADP [RHEA:12973]
  Location: Cytoplasm
  Function: Catalyzes the reversible transfer of the terminal phosphate group between ATP and AMP. Plays an important role in cellular energy homeostasis and in adenine nucleotide metabolism.
  Evidence for the pathway: by sequence model

Sub-pathway: AMP from adenine
Step 1 of 1: Adenine phosphoribosyltransferase, gene apt (Swoo_1792), UniProt B1KNJ9, EC 2.4.2.7
  AMP + diphosphate = 5-phospho-alpha-D-ribose 1-diphosphate + adenine [RHEA:16609]
  Location: Cytoplasm
  Evidence for the pathway: by sequence model
